Reaction: chlorophyllide a + H(+) + phytol = Chlorophyll a + H2O
Mass and charge balanced.
Compounds:
- chlorophyllide a (MNXM1108183; chebi:16900), C35H34MgN4O5, charge 0, SMILES C=CC1=C2C=C3C(C)=C(CC)C4=[N+]3[Mg-2]35N2C(=C1C)C=C1[C@@H](C)[C@H](CCC(=O)O)C(=[N+]13)C1=C2C(=C(C)C(=C4)N25)C(=O)[C@@H]1C(=O)OC
- H(+) (MNXM1; mnx:PROTON), H, charge 1, SMILES [H+]
- phytol (MNXM2712; chebi:17327), C20H40O, charge 0, SMILES C/C(=C\CO)CCC[C@H](C)CCC[C@H](C)CCCC(C)C
- Chlorophyll a (MNXM736581; sabiorkM:2761), C55H73MgN4O5, charge 1, SMILES C=CC1=C(C)/C2=C/C3=N/C(=C4\C5=N/C(=C\C6=C(CC)C(C)=C(/C=C/1N2)[N-]6)C(C)=C5C(=O)[C@@H]4C(=O)OC)[C@@H](CCC(=O)OC/C=C(\C)CCC[C@H](C)CCC[C@H](C)CCCC(C)C)[C@@H]3C.[Mg+2]
- H2O (WATER; mnx:WATER), H2O, charge 0, SMILES [H]O[H]

The same reaction in each source database:
- SABIO-RK: H2O + Chlorophyll a = Phytol + Chlorophyllide a

Names: chlorophyllase
EC numbers: 3.1.1.14 (chlorophyllase)
Source identifiers: SABIO-RK 5216
MetaNetX MNXR149258
